The 7 TMS Asgard Archaeal (7-AA) Family (TC 9.B.320)

Transporter Classification Database family. Class 9: Incompletely Characterized Transport Systems; subclass 9.B: Putative transport proteins.

The 7 TMS Asgard Archaeal (7-AA) Family

This family appears to consist of two distantly related subfamilies: (1) a family of 7 (and sometimes 8) TMS archaeal proteins with an almost uniform topology of 7 TMSs. Most of them are from the Asgard superphylum of archaea, but a few are from other archaea. (2) the second family derives almost entirely from Actinobacteria, but a few are derived from bacteria belonging to other phyla. While the first family consist almost entirely of small proteins with only the transmembrane domain, a few of these proteins and most of the proteins in the second family consist of the N-terminal 7 TMS domain followed by a substantial hydrophilic domain of variable size. The latter proteins were identified as being part of this family based on BLAST seaches with iterations. these searches also revealed the occasional occurance of G-protein receptors of Eukaryotes.